Mitochondrial Unfolded Protein Response: A Novel Protective Pathway Targeting Cardiomyocytes
The Mitochondrial Unfolded Protein Response: A Novel Protective Pathway Targeting Cardiomyocytes. Jinfeng Liu, et al. Oxid Med Cell Longev. 2022;2022:6430342. PMC9519344, F4

Work together to coordinate cardiomyocytes mitochondrial homeostasis, interaction of UPR with autophagy and mitophagy. The unfolded protein response (UPR) interacts with mitophagy and autophagy. Autophagy can form autophagosomes through the separation membrane initiated by wrapping cytoplasmic components (proteins and organelles) in cardiomyocytes inside the cell. These damaged or redundant proteins and organelles eventually fuse with lysosomes, which in turn are degraded. This process induces the activation of eIF2a and ATF4.Moreover, the accumulation of useless or damaged mitochondria in organelles also removes redundant or dysfunctional mitochondria by activating nonreceptor-mediated (PINK/Parkin) or receptor-mediated (FUNDC1) mitophagy. UPR can also coordinate with FUNDC1-mediated mitophagy under the activated state to jointly protect the mitochondria of cardiomyocytes under inflammation and maintain mitochondrial homeostasis. Mechanistically, deletion of autophagy genes may also induce UPR, suggesting a negative feedback mechanism. When the synergistic effect of mitochondrial UPR and mitophagy is dysregulated, it leads to dysregulation of cardiomyocyte homeostasis, activates cardiomyocyte mitochondrial dysfunction and mediates mitochondrial pathway apoptosis.

Candidate Homo sapiens genes, from OCR of the figure and alias matching: ATG12, ATG7, ATG5, ATG10, ATF4, BNIP3
Candidate Mus musculus genes, from OCR of the figure and alias matching: Atg12, Atg7, Atg5, Atg10, Bnip3, If2
